Transport, Glycosomal in Trypanosoma cruzi Dm28c
Subsystem of iIS312_Epimastigote, a genome-scale metabolic model of Trypanosoma cruzi Dm28c. It holds 14 reactions.

- H2O [cytosol] <=> H2O [peroxisome/glyoxysome]. H2O transport  peroxisomal, no gene assigned.
- Succinate [peroxisome/glyoxysome] => Succinate [cytosol]. Succinate transporter, peroxisome, no gene assigned.
- Phosphate [cytosol] <=> Phosphate [peroxisome/glyoxysome]. Phosphate transporter, peroxisome, no gene assigned.
- H+ [cytosol] <=> H+ [peroxisome/glyoxysome]. H transporter, peroxisome, no gene assigned.
- CO2 [cytosol] <=> CO2 [peroxisome/glyoxysome]. CO2 peroxisomal transport, no gene assigned.
- Dihydroxyacetone phosphate [peroxisome/glyoxysome] + Glycerol 3-phosphate [cytosol] <=> Dihydroxyacetone phosphate [cytosol] + Glycerol 3-phosphate [peroxisome/glyoxysome]. Cytoplasm2glycosome,dhap,glyc3p, no gene assigned.
- Phosphoenolpyruvate [cytosol] <=> Phosphoenolpyruvate [peroxisome/glyoxysome]. Cytoplasm2glycosome,pep, no gene assigned.
- 3-Phospho-D-glycerate [peroxisome/glyoxysome] => 3-Phospho-D-glycerate [cytosol]. 3-Phospho-D-glycerate transport, glycosome to cytosol, no gene assigned.
- Pyruvate [peroxisome/glyoxysome] => Pyruvate [cytosol]. Pyruvate transport out of peroxisome into the cytosol, no gene assigned.
- Glycerol [cytosol] <=> Glycerol [peroxisome/glyoxysome]. Cytoplasm2glycosome,glyc, no gene assigned.
- B DASH D DASH glucose c [cytosol] <=> B DASH D DASH glucose c [peroxisome/glyoxysome]. Cytoplasm2glycosome,glucose, no gene assigned.
- 3-Phospho-D-glyceroyl phosphate [peroxisome/glyoxysome] => 3-Phospho-D-glyceroyl phosphate [cytosol]. Cytoplasm2glycosome,13dpg, no gene assigned.
- L-Malate [peroxisome/glyoxysome] <=> L-Malate [cytosol]. Transport reaction for malate, no gene assigned.
- A DASH D DASH glucose c [cytosol] <=> A DASH D DASH glucose c [peroxisome/glyoxysome]. Cytoplasm2glycosome,glucose, no gene assigned.